Pathway: 1-deoxy-D-xylulose 5-phosphate biosynthesis
Organism: Aliarcobacter butzleri (strain RM4018) (Arcobacter butzleri)

Class: Metabolic intermediate biosynthesis

Sub-pathway: 1-deoxy-D-xylulose 5-phosphate from D-glyceraldehyde 3-phosphate and pyruvate
Step 1 of 1: 1-deoxy-D-xylulose-5-phosphate synthase, gene dxs (Abu_2139), UniProt A8EWN0, EC 2.2.1.7
  D-glyceraldehyde 3-phosphate + pyruvate + H(+) = 1-deoxy-D-xylulose 5-phosphate + CO2 [RHEA:12605]
  Cofactors: Mg(2+), thiamine diphosphate
  Function: Catalyzes the acyloin condensation reaction between C atoms 2 and 3 of pyruvate and glyceraldehyde 3-phosphate to yield 1-deoxy-D-xylulose-5-phosphate (DXP).
  Evidence for the pathway: by sequence model
